# G protein-activated inward rectifier potassium channel 1 (gene KCNJ3, UniProt P48549, HMDBP08741, locus 2q24.1); also called GIRK-1, Inward rectifier K(+) channel Kir3.1, Potassium channel, inwardly rectifying subfamily J member 3

Organism: Homo sapiens
Location: Membrane; Multi-pass membrane protein
General function: Involved in inward rectifier potassium channel activity
Specific function: This potassium channel is controlled by G proteins. Inward rectifier potassium channels are characterized by a greater tendency to allow potassium to flow into the cell rather than out of it. Their voltage dependence is regulated by the concentration of extracellular potassium; as external potassium is raised, the voltage range of the channel opening shifts to more positive voltages. The inward rectification is mainly due to the blockage of outward current by internal magnesium. This receptor plays a crucial role in regulating the heartbeat
Domains: IRK (PF01007)

## Pathways
Acebutolol Action Pathway (SMP00296); Alprenolol Action Pathway (SMP00297); Amiodarone Action Pathway (SMP00665); Amlodipine Action Pathway (SMP00376); Arbutamine Action Pathway (SMP00664); Atenolol Action Pathway (SMP00298); Betaxolol Action Pathway (SMP00299); Bevantolol Action Pathway (SMP00668); Bisoprolol Action Pathway (SMP00300); Bopindolol Action Pathway (SMP00657); Bupranolol Action Pathway (SMP00670); Carteolol Action Pathway (SMP00658); Carvedilol Action Pathway (SMP00367); Diltiazem Action Pathway (SMP00359); Disopyramide Action Pathway (SMP00325); Dobutamine Action Pathway (SMP00662); Epinephrine Action Pathway (SMP00661); Esmolol Action Pathway (SMP00301); Felodipine Action Pathway (SMP00377); Flecainide Action Pathway (SMP00331); Fosphenytoin (Antiarrhythmic) Action Pathway (SMP00326); Ibutilide Action Pathway (SMP00332); Isoprenaline Action Pathway (SMP00663); Isradipine Action Pathway (SMP00378); Labetalol Action Pathway (SMP00368); Levobunolol Action Pathway (SMP00666); Lidocaine (Antiarrhythmic) Action Pathway (SMP00328); Metipranolol Action Pathway (SMP00667); Metoprolol Action Pathway (SMP00302); Mexiletine Action Pathway (SMP00329); Muscle/Heart Contraction (SMP00588); Nadolol Action Pathway (SMP00303); Nebivolol Action Pathway (SMP00366); Nifedipine Action Pathway (SMP00379); Nimodipine Action Pathway (SMP00380); Nisoldipine Action Pathway (SMP00381); Nitrendipine Action Pathway (SMP00382); Oxprenolol Action Pathway (SMP00304); Penbutolol Action Pathway (SMP00305); Phenytoin (Antiarrhythmic) Action Pathway (SMP00327); Pindolol Action Pathway (SMP00306); Practolol Action Pathway (SMP00669); Procainamide (Antiarrhythmic) Action Pathway (SMP00324); Propranolol Action Pathway (SMP00307); Quinidine Action Pathway (SMP00323); Sotalol Action Pathway (SMP00660); Timolol Action Pathway (SMP00659); Tocainide Action Pathway (SMP00330); Verapamil Action Pathway (SMP00375)

## Associated metabolites
Magnesium; Trifluoroacetic acid (PMID 11455015, 11465552, 15175324); Ethanol (PMID 19342616, 24145411)

## Gene Ontology
Component: membrane; cell part
Function: ion transmembrane transporter activity; g-protein activated inward rectifier potassium channel activity; inward rectifier potassium channel activity; voltage-gated potassium channel activity; potassium channel activity; cation channel activity; ion channel activity; substrate-specific transmembrane transporter activity; transmembrane transporter activity; transporter activity
Process: cation transport; ion transport; transport; monovalent inorganic cation transport; potassium ion transport; establishment of localization

## References
PMID 15489334, PMID 17924679, PMID 8868049, PMID 8804710